Automatic matches of the figure's words to Homo sapiens gene names (unchecked): NFKB1, NFKB2, REL, RELA, RELB, TNFRSF1A, ADCY5, ADCY6, ADCY7, ADCY8, PRKAR1B, PRKACA, PRKACB, PRKACG, PRKAR1A, PRKAR2A, PRKAR2B, TNF, ADCY3, ADCY9, ADCY4, ADCY10, ADCY1, STAMBP, NFKBIA, CHUK, IKBKB, MC1R, ADCY2

Caption: TNFα and cAMP-PKA signal pathways exert opposite effects to regulate GD3 synthase gene expression in human melanocytes. The TNFα signal pathway upregulated expression of the GD3 synthase gene, while cAMP-PKA signaling suppressed its expression.
Paper: TNFα-signal and cAMP-mediated signals oppositely regulate melanoma- associated ganglioside GD3 synthase gene in human melanocytes. Rika Takeuchi, et al. Sci Rep. 2019;9:14740. PMC6791844, F8
Pathway figure: TNFA and cAMP-PKA signal pathways exert opposite effects to regulate GD3 synthase gene expression in human melanocytes
